DTTP biosynthesis in Cereibacter sphaeroides (strain ATCC 17023 / DSM 158 / JCM 6121 / CCUG 31486 / LMG 2827 / NBRC 12203 / NCIMB 8253 / ATH 2.4.1.) (Rhodobacter sphaeroides)

Class: Pyrimidine metabolism

Member: Thymidylate synthase, gene thyA (RHOS4_19970), UniProt Q3J0W9, EC 2.1.1.45
  dUMP + (6R)-5,10-methylene-5,6,7,8-tetrahydrofolate = 7,8-dihydrofolate + dTMP [RHEA:12104]
  Location: Cytoplasm
  Function: Catalyzes the reductive methylation of 2'-deoxyuridine-5'-monophosphate (dUMP) to 2'-deoxythymidine-5'-monophosphate (dTMP) while utilizing 5,10-methylenetetrahydrofolate (mTHF) as the methyl donor and reductant in the reaction, yielding dihydrofolate (DHF) as a by-product. This enzymatic reaction provides an intracellular de novo source of dTMP, an essential precursor for DNA biosynthesis.
  Evidence for the pathway: by sequence model
